Pathway: wybutosine-tRNA(Phe) biosynthesis
Organism: Macaca fascicularis (Crab-eating macaque) (Cynomolgus monkey)

Class: tRNA modification

Member: tRNA wybutosine-synthesizing protein 2 homolog, gene TYW2, UniProt Q4R3U8, EC 2.5.1.114
  4-demethylwyosine(37) in tRNA(Phe) + S-adenosyl-L-methionine = 4-demethyl-7-[(3S)-3-amino-3-carboxypropyl]wyosine(37) in tRNA(Phe) + S-methyl-5'-thioadenosine + H(+) [RHEA:36355]
  Function: S-adenosyl-L-methionine-dependent transferase that acts as a component of the wybutosine biosynthesis pathway. Wybutosine is a hyper modified guanosine with a tricyclic base found at the 3'-position adjacent to the anticodon of eukaryotic phenylalanine tRNA. Catalyzes the transfer of the alpha-amino-alpha-carboxypropyl (acp) group from S-adenosyl-L-methionine to the C-7 position of 4-demethylwyosine (imG-14) to produce wybutosine-86.
  Evidence for the pathway: by similarity
